Organism: Mus musculus
Assembly: Homotrimer.

Components:
1. Col7a1 (Collagen alpha-1(VII) chain, UniProt Q63870), 3 copies

Evidence: physical interaction evidence used in manual assertion (ECO:0000353); intact:EBI-8666566
References: PMID 17876790, PMID 1916105, PMID 29853175

Complex: Collagen type VII trimer
Complex Portal accession: CPX-2966
Also called: Type VII collagen

Synthesized by keratinocytes. The non-collagenous NC1 domain has been shown to bind basement membrane type IV collagen. Forms anchoring fibrils which may contribute to epithelial basement membrane organization and adherence

Properties: Contains a long discontinuous triple helical region with a very large non-triple helical, non-collagenous NC1 domain at the C-terminal end of the molecule. Assembled first into antiparallel dimers that overlap by 60 nm. The NH2-terminal non-collagenous NC2 domain appears to be cleaved during this process. The dimers then laterally aggregate in a nonstaggered fashion, most probably by triple helix-triple helix interactions, to become the main constituent of anchoring fibrils.

Gene Ontology: collagen type VII trimer (GO:0005590); extracellular matrix structural constituent (GO:0005201); cell adhesion (GO:0007155)